POLQ-like helicase
KEGG ortholog K19178
Symbol: HELQ
EC: 5.6.2.4

Functional classification
  KEGG Orthology (KO) > Brite Hierarchies > Protein families: genetic information processing > DNA repair and recombination proteins
  Enzymes > 5. Isomerases > 5.6  Isomerases altering macromolecular conformation > 5.6.2  Enzymes altering nucleic acid conformation > 5.6.2.4  DNA 3'-5' helicase
  DNA repair and recombination proteins > Eukaryotic type > Other factors with a suspected DNA repair function > Helicases

Genes in model organisms
  Homo sapiens (human): HELQ
  Mus musculus (house mouse): Helq
  Drosophila melanogaster (fruit fly): mus301
  Caenorhabditis elegans (nematode): helq-1
  Rattus norvegicus (rat): Helq
  Danio rerio (zebrafish): helq

Cross-references
  GO: 1990518

References
  Marini F and Wood RD. A human DNA helicase homologous to the DNA cross-link sensitivity protein Mus308. J Biol Chem 277:8716-23 (2002) PMID:11751861
